Text mining of the figure suggests these Homo sapiens genes: SMAD2, SMAD3, SMAD4, SMAD7, SNIP1, IRF4, SOCS1, MIR384, SOCS3, PIAS3, STAT3, IL21R, IL23R, MIR1246, MIR1299

Caption: miRNA regulation of TGF-β and JAK-STAT3 signal transduction pathways during Th17 cell differentiation. The initial activation of Th17 cell differentiation is driven by the synergistic effect of JAK-STAT3 and transforming growth factor-β (TGF-β) signaling, which induce RORγt expression in naïve CD4+ T cells via two distinct mechanisms. JAK-STAT3 signaling is initiated by IL-6, IL-21, and IL-23. Dendritic cells (DCs) are the primary source of IL-23, and DC production of IL-23 is inhibited by miR-29 (, ) and miR-10 (). Cytokine receptors on Th17 cells can also be inhibited by miRNAs. For example, miR-30a () inhibits IL-21R; miR-34a () and miR-326 () inhibit IL-23R; and miR-34a (), miR-1299 (), and miR-124 () inhibit IL-6R. Additionally, miR-30a-5p () and miR-1246 () target gp130, a component of the functional IL-6 family receptor complex. JAK-mediated phosphorylation of STAT3 occurs after cytokine receptor activation and is inhibited at various steps by SOCS1, SOCS3, and PIAS3. miR-155 (), miR-384 (), and miR-301a () target SOCS1, SOCS3, and PIAS3, respectively. Finally, STAT3 is directly inhibited by miR-29a-3p, miR-93-5p (), miR-21-5p (), and miR-20b (). The TGF-β signal transduction pathway involves the sequential phosphorylation of Smad 2, 3, and 4, which ultimately induce IL-17 transcription. Smad7 and SNIP1 negatively regulate TGF-β signal transduction and are targeted by miRNA. Specifically, miR-21 () and miR-181c () inhibit Smad7, and miR-301a () inhibits SNIP1. Finally, miR-18 () can target Smad4. Of note, miR-30a () targets IRF4, another transcription factor required for the induction of ROR and IL-17A. Each of these pathways affects the expression of IL-17 in Th17 cells. Arrow heads indicate a downstream response, and blunt lines indicate inhibition. TGF-βR, transforming growth factor-β receptor; Smad, drosophila mothers against decapentaplegic protein; SNIP1, SMAD nuclear interacting protein1; ROR, Retinoid-related orphan receptor; IRF4, interferon regulatory factor4; IL-21R, Interleukin 21 receptor; IL-23R, interleukin 23 receptor; IL-6R, interleukin 6 receptor; JAK, Janus kinase; gp130, glycoprotein130; SOCS1, suppressor of cytokine signaling1; SOCS3, suppressor of cytokine signaling3; PIAS3, protein inhibitor of activated STAT3; STAT3, signal transducer and activator of transcription3; P, phosphate; DC, dendritic cell; IL-23p40, IL-12 subunit p40.
Paper: miRNAs Alter T Helper 17 Cell Fate in the Pathogenesis of Autoimmune Diseases. Junxia Huang, et al. Front Immunol. 2021;12:593473. PMC8096907, F2
Pathway figure: miRNAs Alter T Helper 17 Cell Fate in the Pathogenesis of Autoimmune Diseases
